Relations of Homo sapiens INVS in PhosphoSitePlus, through Pathway Commons

INVS has its phosphorylation controlled by AKT1 [PMID 27220846]; PRKACA [PMID 30598432].